# MED11
Organism: Homo sapiens
Identifier: Q9P086
Protein name: Mediator of RNA polymerase II transcription subunit 11

Regulation collected from pathway and interaction resources:
1. FOXP3 (Forkhead box protein P3) regulates transcription of MED11 [HTRIdb; PMID 20554955]
2. Binding partners, no direction known: CDK19 [HINT, SPIKE; PMID 33961781, 35271311, 17145710]; MED10 [HINT, SPIKE; PMID 12584197, 14576168, 14638676, 15175163, 24882805, 33961781, 35271311, 17145710]; MED19 [HINT, SPIKE; PMID 14576168, 14638676, 15175163, 21729782, 33961781, 35271311, 17145710]; MED22 [HINT, HPRD, IntAct, SPIKE; PMID 12584197, 33707221, 33902107, 33958484, 33961781, 35271311, 36201575, 17145710]; MED26 [HINT, SPIKE; PMID 15175163, 21729782, 35271311, 17145710]; MED29 [HINT, SPIKE; PMID 14576168, 14638676, 15175163, 33961781, 35271311, 17145710]; MED8 [HINT, HPRD; PMID 33707221, 33902107, 33958484, 35271311, 36201575, 12584197]; MED9 [HINT, HPRD, SPIKE; PMID 14638676, 15175163, 35271311, 17145710]

Intercellular roles and location: intracellular